Organism: not recorded

Reactions catalysed
 Deacetoxycephalosporin C + Oxoglutaric acid + Oxygen <=> Deacetylcephalosporin C + Succinate + Carbon dioxide

Enzyme or complex: CefF protein (cefF, UniProt F8JTW2)